Category: Frontal lobe
Organism: Homo sapiens
Source: UniProt tissue, tissue

Members (30):
1. BSCL2, CAMTA1, CASR, CHMP2B, CHST10, CNTN3, CNTN5, DDRGK1, FSD1, FZD10, GALNT9, IL1RAPL2, ITPK1, KCNAB3, KCNMB4, KCNQ5, LRRK2, NEURL1B, NGB, NMNAT2, NPDC1, PJA1, SELENOI, SEPTIN8, SHROOM4, SLC17A6, SLC17A7, SULT4A1, TDP1, TSPOAP1